An enzyme

Reaction
* L-tryptophan + NAD(P)+ + H2O = (indol-3-yl)pyruvate + NH3 + NAD(P)H + H+

Reactions in KEGG
* alpha-Amino acid + H2O + NAD+ <=> 2-Oxo acid + Ammonia + NADH + H+ (R00145)
* alpha-Amino acid + H2O + NADP+ <=> 2-Oxo acid + Ammonia + NADPH + H+ (R00146)
* L-Tryptophan + NAD+ + H2O <=> Indolepyruvate + Ammonia + NADH + H+ (R00675)
* L-Tryptophan + NADP+ + H2O <=> Indolepyruvate + Ammonia + NADPH + H+ (R00676)

Substrates
* L-tryptophan; NAD+; NADP+; H2O

Products
* (indol-3-yl)pyruvate; NH3; NADH; NADPH; H+

Name of this enzyme: tryptophan dehydrogenase
EC 1.4.1.19
Class: Oxidoreductases > Acting on the CH-NH2 group of donors > With NAD+ or NADP+ as acceptor
Systematic name: L-tryptophan:NAD(P)+ oxidoreductase (deaminating)
Also called: NAD(P)+-L-tryptophan dehydrogenase; L-tryptophan dehydrogenase; L-Trp-dehydrogenase; TDH

Comment
* Activated by Ca2+.

Orthologs
* tryptophan dehydrogenase (K28781)

History
* EC 1.4.1.19 created 1989

References
* Vackova et al. Tryptophan aminotransferase and tryptophan dehydrogenase - activities in some cell compartments of spinach leaves - the effect of calcium-ions on tryptophan dehydrogenase. Biol Plant 27:154-158 (1985)
